Pathway figure: Interleukin-17 signaling pathway (Kyoto Encyclopedia of Genes and Genomes (KEGG) ID: Human (Homo sapiens), hsa04657)
Paper: Impact of Interleukin-17 Receptor A Gene Variants on Asthma Susceptibility and Clinical Manifestations in Children and Adolescents. Shymaa Ahmed Maher, et al. Children (Basel). 2024 Jun;11(6). PMC11202101, F1
Automatic matches of the figure's words to Homo sapiens gene names (unchecked): CD4, MALL, ELL, TRADD, FADD, APP, TH, TAB2, CXCL8, CXCL2, CXCL5, CCL20, S100A7, TNF

Caption: Interleukin-17 signaling pathway (Kyoto Encyclopedia of Genes and Genomes (KEGG) ID: Human (Homo sapiens), hsa04657). The IL-17 cytokine family (IL-17A-F) plays a role in acute and chronic inflammation. IL-17A, predominantly secreted by T helper 17 (TH17) cells, is essential for protecting against external pathogens and is implicated in autoimmune inflammation. IL-17F primarily protects mucosal surfaces, while IL-17E promotes Th2 immune responses. IL-17C shares similar functions with IL-17A. The IL-17 family communicates via specific receptors, such as IL17RA, which several family members use. Activation of downstream signaling pathways, including NF-kappa B, mitogen-activated protein kinases (MAPKs), and CCAAT-enhancer-binding proteins (C/EBPs), results in the production of antimicrobial peptides and the expression of cytokines and chemokines. Adopted from (https://www.genome.jp/pathway/hsa04657+23765) (last acceded 7 July 2023) [9,10]
